Molecular mechanisms of Nrf2 regulation and how these influence chemical modulation for disease intervention
Molecular mechanisms of Nrf2 regulation and how these influence chemical modulation for disease intervention. Bryan Harder, et al. Biochem Soc Trans. 2015 Aug 1;43(4):680-686. PMC4613518, F1

(A) The domain architecture of Nrf2 and known functions of the individual domains. (B) The canonical, Keap1–Cul3–Rbx1-mediated Nrf2 regulatory pathway. Upon cellular insult, cysteine residues in Keap1 are modified and the activity of the E3 ubiquitin ligase is suppressed. Nrf2 levels rise and Nrf2 enters the nucleus, where it dimerizes with Maf and turns on ARE-containing genes.

Automatic matches of the figure's words to Homo sapiens gene names (unchecked): MAF, KEAP1, CUL3, RBX1, GCLM, HMOX1, AKR1C1
